Protein ubiquitination in Thermothelomyces thermophilus (strain ATCC 42464 / BCRC 31852 / DSM 1799) (Sporotrichum thermophile)

Class: Protein modification

Member: Peroxisome assembly protein 10, gene PEX10, UniProt G2Q0E2, EC 2.3.2.27
  S-ubiquitinyl-[E2 ubiquitin-conjugating enzyme]-L-cysteine + [acceptor protein]-L-lysine = [E2 ubiquitin-conjugating enzyme]-L-cysteine + N(6)-ubiquitinyl-[acceptor protein]-L-lysine.
  Regulation: The E3 ubiquitin-protein ligase activity is stimulated by PEX12.
  Location: Peroxisome membrane; Multi-pass membrane protein
  Evidence for the pathway: by similarity
Member: Peroxisome assembly protein 12, gene PEX12, UniProt G2Q5N0
  Location: Peroxisome membrane; Multi-pass membrane protein
  Function: Component of a retrotranslocation channel required for peroxisome organization by mediating export of the PEX5 receptor from peroxisomes to the cytosol, thereby promoting PEX5 recycling (By similarity). The retrotranslocation channel is composed of PEX2, PEX10 and PEX12; each subunit contributing transmembrane segments that coassemble into an open channel that specifically allows the passage of PEX5 through the peroxisomal membrane (By similarity). PEX12 also regulates PEX5 recycling by activating the E3 ubiquitin-protein ligase activity of PEX10 (By similarity). When PEX5 recycling is compromised, PEX12 stimulates PEX10-mediated polyubiquitination of PEX5, leading to its subsequent degradation (By similarity).
  Evidence for the pathway: by similarity
Member: Peroxisome assembly protein 2, gene PEX2, UniProt G2Q1C9, EC 2.3.2.36
  [E2 ubiquitin-conjugating enzyme]-S-ubiquitinyl-L-cysteine + [acceptor protein]-L-cysteine = [E2 ubiquitin-conjugating enzyme]-L-cysteine + [acceptor protein]-S-ubiquitinyl-L-cysteine.
  Location: Peroxisome membrane; Multi-pass membrane protein
  Evidence for the pathway: by similarity
